CD47: innate immunity interactions
Curated in InnateDB. Organism: Homo sapiens.

- CD14 interacts with CD47 (physical association). fluorescent resonance energy transfer, monocyte, PMID 11745332
- SIRPA interacts with CD47 (physical association). solid phase assay, fibroblast, kidney, PMID 17070842; anti tag coimmunoprecipitation, leukocyte, polymorphonuclear leukocyte, PMID 16081415